RHEA:78939: 1-hexadecanoyl-2-(9Z-octadecenoyl)-sn-glycero-3-phosphocholine + H2O = 1-hexadecanoyl-2-(9Z-octadecenoyl)-sn-glycerol + phosphocholine + H(+)

Left side:
- 1-hexadecanoyl-2-(9Z-octadecenoyl)-sn-glycero-3-phosphocholine: CHEBI:73001; formula C42H82NO8P, charge 0; SMILES CCCCCCCC/C=C\CCCCCCCC(=O)O[C@H](COC(=O)CCCCCCCCCCCCCCC)COP(=O)([O-])OCC[N+](C)(C)C
- H2O [water]: CHEBI:15377; formula H2O, charge 0; SMILES O
Right side:
- 1-hexadecanoyl-2-(9Z-octadecenoyl)-sn-glycerol [1-palmitoyl-2-oleoyl-sn-glycerol]: CHEBI:75466; formula C37H70O5, charge 0; SMILES CCCCCCCC/C=C\CCCCCCCC(=O)O[C@@H](CO)COC(=O)CCCCCCCCCCCCCCC
- phosphocholine [choline phosphate(1−)]: CHEBI:295975; formula C5H13NO4P, charge -1; SMILES C[N+](C)(C)CCOP(=O)([O-])[O-]
- H(+) [hydron]: CHEBI:15378; formula H, charge 1; SMILES [H+]
Reaction SMILES (left to right): CCCCCCCC/C=C\CCCCCCCC(=O)O[C@H](COC(=O)CCCCCCCCCCCCCCC)COP(=O)([O-])OCC[N+](C)(C)C.[H]O[H]>>CCCCCCCC/C=C\CCCCCCCC(=O)O[C@@H](CO)COC(=O)CCCCCCCCCCCCCCC.C[N+](C)(C)CCOP(=O)([O-])[O-].[H+]
Status: approved, chemically balanced.
Gene Ontology function: GO:0034480 phosphatidylcholine phospholipase C activity
Specific form of: a 1,2-diacyl-sn-glycero-3-phosphocholine + H2O = phosphocholine + a 1,2-diacyl-sn-glycerol + H(+) (RHEA:10604)

Enzymes curated in Swiss-Prot (14 proteins, 8 organisms):
- Homo sapiens (Human): SGMS1, Phosphatidylcholine:ceramide cholinephosphotransferase 1 (Q86VZ5; physiological direction left-to-right; experimental; PMID:37715942); SGMS2, Phosphatidylcholine:ceramide cholinephosphotransferase 2 (Q8NHU3; physiological direction left-to-right; experimental; PMID:39510177); PHOSPHO1, Phosphoethanolamine/phosphocholine phosphatase (Q8TCT1; physiological direction left-to-right; experimental; PMID:39992810)
- Listeria monocytogenes serovar 1/2a (strain ATCC BAA-679 / EGD-e): plcB, Phospholipase C (P33378; physiological direction left-to-right; experimental; PMID:37838694)
- Danio rerio (Zebrafish) (Brachydanio rerio): phospho1, Probable phosphatase phospho1 (Q6DBV4; physiological direction left-to-right; by similarity)
- Gallus gallus (Chicken): PHOSPHO1, Phosphoethanolamine/phosphocholine phosphatase (O73884; physiological direction left-to-right; by similarity); SGMS1, Phosphatidylcholine:ceramide cholinephosphotransferase 1 (Q7T3T4; physiological direction left-to-right; by similarity)
- Macaca fascicularis (Crab-eating macaque) (Cynomolgus monkey): SGMS2, Phosphatidylcholine:ceramide cholinephosphotransferase 2 (Q4R763; physiological direction left-to-right; by similarity)
- Mus musculus (Mouse): Phospho1, Phosphoethanolamine/phosphocholine phosphatase (Q8R2H9; physiological direction left-to-right; by similarity); Sgms1, Phosphatidylcholine:ceramide cholinephosphotransferase 1 (Q8VCQ6; physiological direction left-to-right; by similarity); Sgms2, Phosphatidylcholine:ceramide cholinephosphotransferase 2 (Q9D4B1; physiological direction left-to-right; by similarity)
- Rattus norvegicus (Rat): Sgms2, Phosphatidylcholine:ceramide cholinephosphotransferase 2 (Q4JM44; physiological direction left-to-right; by similarity); Sgms1, Phosphatidylcholine:ceramide cholinephosphotransferase 1 (Q7TSX5; physiological direction left-to-right; by similarity)
- Sus scrofa (Pig): SGMS1, Phosphatidylcholine:ceramide cholinephosphotransferase 1 (A0AAS4; physiological direction left-to-right; by similarity)

Literature: PMID:37838694
